Methotrexate (part 3 of 4)
Rattus norvegicus, Comparative Toxicogenomics Database, MeSH D008727

- Methotrexate results in increased apoptotic process, in Hippocampus, Neurons (PMID 37341015)
- Methotrexate results in increased apoptotic process, in Kidney (PMID 37312617)
- Methotrexate results in increased apoptotic process, in Testis (PMID 37450014)
- [Methotrexate results in increased apoptotic process] which results in increased expression of TP53 protein, in Testis (PMID 37450014)
- Methotrexate inhibits the reaction [Freund's Adjuvant results in increased behavioral response to pain], in Hindlimb, Foot (PMID 32061742)
- 5,7,3',4'-tetramethylluteolin inhibits the reaction [[Methotrexate affects bilirubin transport] which results in increased abundance of Bilirubin], in Serum (PMID 33530773)
- Methotrexate affects bilirubin transport, in Serum (PMID 33530773)
- [Methotrexate affects bilirubin transport] which results in increased abundance of Bilirubin, in Serum (PMID 33530773)
- [Methotrexate co-treated with Leucovorin] results in increased canonical Wnt signaling pathway involved in mesenchymal stem cell differentiation, in Bone Marrow (PMID 25187349)
- Methotrexate results in increased cell death, in Intestines, Goblet Cells (PMID 34737150)
- Perindopril inhibits the reaction [Methotrexate results in increased cell death], in Intestines, Goblet Cells (PMID 34737150)
- Methotrexate results in increased cellular lipid catabolic process, in Liver (PMID 23424212)
- Resveratrol inhibits the reaction [Methotrexate results in increased cellular lipid catabolic process], in Liver (PMID 23424212)
- Methotrexate results in increased cellular response to DNA damage stimulus, in Kidney (PMID 29069929)
- Methotrexate results in increased cellular response to DNA damage stimulus, in Liver (PMID 29069929)
- 5,7,3',4'-tetramethylluteolin inhibits the reaction [[Methotrexate affects creatinine metabolic process] which results in increased abundance of Creatinine], in Serum (PMID 33530773)
- bisphenol A diglycidyl ether inhibits the reaction [mangiferin inhibits the reaction [[Methotrexate affects creatinine metabolic process] which results in increased abundance of Creatinine]], in Serum (PMID 36249937)
- Carnitine inhibits the reaction [[Methotrexate affects creatinine metabolic process] which results in increased abundance of Creatinine], in Serum (PMID 37312617)
- mangiferin inhibits the reaction [[Methotrexate affects creatinine metabolic process] which results in increased abundance of Creatinine], in Serum (PMID 36249937)
- Methotrexate affects creatinine metabolic process, in Serum (PMID 29216766, 33530773, 36249937)
- [Methotrexate affects creatinine metabolic process] which results in increased abundance of Creatinine, in Serum (PMID 29216766, 33530773, 36249937)
- vanillin inhibits the reaction [[Methotrexate affects creatinine metabolic process] which results in increased abundance of Creatinine], in Serum (PMID 29216766)
- 5,7,3',4'-tetramethylluteolin inhibits the reaction [[Methotrexate results in increased detection of oxidative stress] which results in decreased abundance of Glutathione], in Liver (PMID 33530773)
- 5,7,3',4'-tetramethylluteolin inhibits the reaction [[Methotrexate results in increased detection of oxidative stress] which results in decreased abundance of Glutathione], in Kidney (PMID 33530773)
- 5,7,3',4'-tetramethylluteolin inhibits the reaction [[Methotrexate results in increased detection of oxidative stress] which results in increased abundance of Malondialdehyde], in Liver (PMID 33530773)
- 5,7,3',4'-tetramethylluteolin inhibits the reaction [[Methotrexate results in increased detection of oxidative stress] which results in increased abundance of Malondialdehyde], in Kidney (PMID 33530773)
- Buspirone inhibits the reaction [[Methotrexate results in increased detection of oxidative stress] which results in decreased abundance of Glutathione], in Hippocampus (PMID 37341015)
- Buspirone inhibits the reaction [[Methotrexate results in increased detection of oxidative stress] which results in increased abundance of Malondialdehyde], in Hippocampus (PMID 37341015)
- Cannabidiol inhibits the reaction [Methotrexate results in increased detection of oxidative stress], in Brain (PMID 37927177)
- Carnitine inhibits the reaction [[Methotrexate results in increased detection of oxidative stress] which results in increased abundance of Malondialdehyde], in Kidney (PMID 37312617)
- coenzyme Q10 inhibits the reaction [Methotrexate results in increased detection of oxidative stress], in Uterus (PMID 33745333)
- coenzyme Q10 inhibits the reaction [Methotrexate results in increased detection of oxidative stress], in Ovary (PMID 33745333)
- Melatonin inhibits the reaction [[Methotrexate results in increased detection of oxidative stress] which results in increased peptidyl-arginine methylation, to asymmetrical-dimethyl arginine], in Liver (PMID 36890697)
- Methotrexate results in increased detection of oxidative stress, in Lung (PMID 36482745)
- Methotrexate results in increased detection of oxidative stress, in Hippocampus (PMID 37341015)
- Methotrexate results in increased detection of oxidative stress, in Liver (PMID 33530773, 36890697, 39988050)
- Methotrexate results in increased detection of oxidative stress, in Kidney (PMID 33530773, 37312617)
- Methotrexate results in increased detection of oxidative stress, in Ovary (PMID 33745333, 37866152)
- Methotrexate results in increased detection of oxidative stress, in Brain (PMID 37927177)
- Methotrexate results in increased detection of oxidative stress, in Uterus (PMID 33745333)
- Methotrexate results in increased detection of oxidative stress, in Testis (PMID 32666843)
- [Methotrexate results in increased detection of oxidative stress] which results in decreased abundance of Glutathione, in Hippocampus (PMID 37341015)
- [Methotrexate results in increased detection of oxidative stress] which results in decreased abundance of Glutathione, in Liver (PMID 33530773, 39988050)
- [Methotrexate results in increased detection of oxidative stress] which results in decreased abundance of Glutathione, in Kidney (PMID 33530773)
- [Methotrexate results in increased detection of oxidative stress] which results in decreased abundance of Glutathione, in Testis (PMID 32666843)
- [Methotrexate results in increased detection of oxidative stress] which results in decreased superoxide dismutase activity, in Liver (PMID 39988050)
- [Methotrexate results in increased detection of oxidative stress] which results in increased abundance of Malondialdehyde, in Hippocampus (PMID 37341015)
- [Methotrexate results in increased detection of oxidative stress] which results in increased abundance of Malondialdehyde, in Kidney (PMID 33530773, 37312617)
- [Methotrexate results in increased detection of oxidative stress] which results in increased abundance of Malondialdehyde, in Ovary (PMID 37866152)
- [Methotrexate results in increased detection of oxidative stress] which results in increased abundance of Malondialdehyde, in Liver (PMID 33530773, 39988050)
- [Methotrexate results in increased detection of oxidative stress] which results in increased abundance of Malondialdehyde, in Testis (PMID 32666843)
- [Methotrexate results in increased detection of oxidative stress] which results in increased abundance of Nitric Oxide, in Ovary (PMID 37866152)
- [Methotrexate results in increased detection of oxidative stress] which results in increased peptidyl-arginine methylation, to asymmetrical-dimethyl arginine, in Liver (PMID 36890697)
- Nicorandil inhibits the reaction [[Methotrexate results in increased detection of oxidative stress] which results in decreased abundance of Glutathione], in Testis (PMID 32666843)
- Nicorandil inhibits the reaction [[Methotrexate results in increased detection of oxidative stress] which results in increased abundance of Malondialdehyde], in Testis (PMID 32666843)
- pinostrobin inhibits the reaction [[Methotrexate results in increased detection of oxidative stress] which results in increased abundance of Malondialdehyde], in Ovary (PMID 37866152)
- pinostrobin inhibits the reaction [[Methotrexate results in increased detection of oxidative stress] which results in increased abundance of Nitric Oxide], in Ovary (PMID 37866152)
- procyanidin B2 inhibits the reaction [[Methotrexate results in increased detection of oxidative stress] which results in decreased abundance of Glutathione], in Liver (PMID 39988050)
- procyanidin B2 inhibits the reaction [[Methotrexate results in increased detection of oxidative stress] which results in increased abundance of Malondialdehyde], in Liver (PMID 39988050)
- Quercetin inhibits the reaction [[Methotrexate results in increased detection of oxidative stress] which results in decreased abundance of Glutathione], in Liver (PMID 39988050)
- Quercetin inhibits the reaction [[Methotrexate results in increased detection of oxidative stress] which results in increased abundance of Malondialdehyde], in Liver (PMID 39988050)
- ramelteon inhibits the reaction [Methotrexate results in increased detection of oxidative stress], in Lung (PMID 36482745)
- bisphenol A diglycidyl ether inhibits the reaction [eicosapentaenoic acid ethyl ester inhibits the reaction [[Methotrexate results in increased DNA modification] which results in increased abundance of 8-Hydroxy-2'-Deoxyguanosine]], in Testis (PMID 37450014)
- eicosapentaenoic acid ethyl ester inhibits the reaction [[Methotrexate results in increased DNA modification] which results in increased abundance of 8-Hydroxy-2'-Deoxyguanosine], in Testis (PMID 37450014)
- Methotrexate results in increased DNA modification, in Testis (PMID 37450014)
- [Methotrexate results in increased DNA modification] which results in increased abundance of 8-Hydroxy-2'-Deoxyguanosine, in Testis (PMID 37450014)
- [Methotrexate results in increased inflammatory response] which results in increased eosinophil migration, in Intestines, Eosinophils (PMID 34737150)
- Methotrexate results in increased establishment of protein localization to chromatin, in Kidney Tubules, Proximal, Cell Line (PMID 35842499)
- [Methotrexate results in increased establishment of protein localization to chromatin] which binds to and affects the localization of NFE2L2 protein, in Kidney Tubules, Proximal, Cell Line (PMID 35842499)
- PLK2 protein affects the reaction [[Methotrexate results in increased establishment of protein localization to chromatin] which binds to and affects the localization of NFE2L2 protein], in Kidney Tubules, Proximal, Cell Line (PMID 35842499)
- TP53 protein affects the reaction [[Methotrexate results in increased establishment of protein localization to chromatin] which binds to and affects the localization of NFE2L2 protein], in Kidney Tubules, Proximal, Cell Line (PMID 35842499)
- Methotrexate affects estrogen metabolic process, in Serum (PMID 37866152)
- [Methotrexate affects estrogen metabolic process] which results in decreased abundance of Estradiol, in Serum (PMID 37866152)
- pinostrobin inhibits the reaction [[Methotrexate affects estrogen metabolic process] which results in decreased abundance of Estradiol], in Serum (PMID 37866152)
- Methotrexate affects folic acid metabolic process, in Liver (PMID 25145655)
- 18alpha-glycyrrhetinic acid inhibits the reaction [Methotrexate results in decreased glutathione biosynthetic process], in Liver (PMID 28414158)
- Chlorogenic Acid inhibits the reaction [Methotrexate results in decreased glutathione biosynthetic process], in Liver (PMID 28479099)
- Liraglutide inhibits the reaction [[Methotrexate results in decreased glutathione biosynthetic process] which results in decreased abundance of Glutathione], in Liver (PMID 31362085)
- Methotrexate results in decreased glutathione biosynthetic process, in Liver (PMID 28414158, 28479099, 31362085)
- [Methotrexate results in decreased glutathione biosynthetic process] which results in decreased abundance of Glutathione, in Liver (PMID 31362085)
- [Aspartame co-treated with Methotrexate] results in increased glutathione derivative biosynthetic process, in Neocortex (PMID 25009784)
- [Aspartame co-treated with Methotrexate] results in increased glutathione derivative biosynthetic process, in Cerebellum (PMID 25009784)
- [Aspartame co-treated with Methotrexate] results in increased glutathione derivative biosynthetic process, in Mesencephalon (PMID 25009784)
- [Aspartame co-treated with Methotrexate] results in increased glutathione derivative biosynthetic process, in Pons (PMID 25009784)
- [Aspartame co-treated with Methotrexate] results in increased glutathione derivative biosynthetic process, in Hippocampus (PMID 25009784)
- [Aspartame co-treated with Methotrexate] results in increased glutathione derivative biosynthetic process, in Hypothalamus (PMID 25009784)
- [Aspartame co-treated with Methotrexate] results in increased glutathione metabolic process, in Neocortex (PMID 25009784)
- [Aspartame co-treated with Methotrexate] results in increased glutathione metabolic process, in Cerebellum (PMID 25009784)
- [Aspartame co-treated with Methotrexate] results in increased glutathione metabolic process, in Mesencephalon (PMID 25009784)
- [Aspartame co-treated with Methotrexate] results in increased glutathione metabolic process, in Pons (PMID 25009784)
- [Aspartame co-treated with Methotrexate] results in increased glutathione metabolic process, in Hippocampus (PMID 25009784)
- [Aspartame co-treated with Methotrexate] results in increased glutathione metabolic process, in Hypothalamus (PMID 25009784)
- [[Aspartame co-treated with Methotrexate] results in increased glutathione metabolic process] which results in decreased abundance of Glutathione, in Neocortex (PMID 25009784)
- [[Aspartame co-treated with Methotrexate] results in increased glutathione metabolic process] which results in decreased abundance of Glutathione, in Cerebellum (PMID 25009784)
- [[Aspartame co-treated with Methotrexate] results in increased glutathione metabolic process] which results in decreased abundance of Glutathione, in Mesencephalon (PMID 25009784)
- [[Aspartame co-treated with Methotrexate] results in increased glutathione metabolic process] which results in decreased abundance of Glutathione, in Pons (PMID 25009784)
- [[Aspartame co-treated with Methotrexate] results in increased glutathione metabolic process] which results in decreased abundance of Glutathione, in Hippocampus (PMID 25009784)
- [[Aspartame co-treated with Methotrexate] results in increased glutathione metabolic process] which results in decreased abundance of Glutathione, in Hypothalamus (PMID 25009784)
- bisphenol A diglycidyl ether inhibits the reaction [mangiferin inhibits the reaction [[Methotrexate affects glutathione metabolic process] which results in decreased abundance of Glutathione]], in Kidney (PMID 36249937)
- coenzyme Q10 inhibits the reaction [[Methotrexate affects glutathione metabolic process] which results in decreased abundance of Glutathione], in Ovary (PMID 33745333)
- coenzyme Q10 inhibits the reaction [[Methotrexate affects glutathione metabolic process] which results in decreased abundance of Glutathione], in Uterus (PMID 33745333)
- mangiferin inhibits the reaction [[Methotrexate affects glutathione metabolic process] which results in decreased abundance of Glutathione], in Kidney (PMID 36249937)
- Methotrexate affects glutathione metabolic process, in Ileum (PMID 26517535)
- Methotrexate affects glutathione metabolic process, in Liver (PMID 29069929, 33720507)
- Methotrexate affects glutathione metabolic process, in Kidney (PMID 29069929, 36249937)
- Methotrexate affects glutathione metabolic process, in Intestines (PMID 34737150)
- Methotrexate affects glutathione metabolic process, in Ovary (PMID 33745333, 37866152)
- Methotrexate affects glutathione metabolic process, in Uterus (PMID 33745333)
- [Methotrexate affects glutathione metabolic process] which results in decreased abundance of Glutathione, in Ileum (PMID 26517535)
- [Methotrexate affects glutathione metabolic process] which results in decreased abundance of Glutathione, in Liver (PMID 29069929, 33720507)
- [Methotrexate affects glutathione metabolic process] which results in decreased abundance of Glutathione, in Kidney (PMID 29069929, 36249937)
- [Methotrexate affects glutathione metabolic process] which results in decreased abundance of Glutathione, in Intestines (PMID 34737150)
- [Methotrexate affects glutathione metabolic process] which results in decreased abundance of Glutathione, in Ovary (PMID 33745333, 37866152)
- [Methotrexate affects glutathione metabolic process] which results in decreased abundance of Glutathione, in Uterus (PMID 33745333)
- Methotrexate inhibits the reaction [Freund's Adjuvant results in increased glutathione metabolic process], in Hindlimb, Foot (PMID 32061742)
- Methotrexate inhibits the reaction [[Freund's Adjuvant results in increased glutathione metabolic process] which results in decreased abundance of Glutathione], in Hindlimb, Foot (PMID 32061742)
- Perindopril inhibits the reaction [[Methotrexate affects glutathione metabolic process] which results in decreased abundance of Glutathione], in Intestines (PMID 34737150)
- pinostrobin inhibits the reaction [[Methotrexate affects glutathione metabolic process] which results in decreased abundance of Glutathione], in Ovary (PMID 37866152)
- sinapinic acid promotes the reaction [[Methotrexate affects glutathione metabolic process] which results in decreased abundance of Glutathione], in Liver (PMID 33720507)
- 5,7,3',4'-tetramethylluteolin inhibits the reaction [Methotrexate results in decreased glutathione peroxidase activity], in Liver (PMID 33530773)
- 5,7,3',4'-tetramethylluteolin inhibits the reaction [Methotrexate results in decreased glutathione peroxidase activity], in Kidney (PMID 33530773)
- agomelatine inhibits the reaction [Methotrexate results in decreased glutathione peroxidase activity], in Testis (PMID 31975554)
- Chlorogenic Acid inhibits the reaction [Methotrexate results in decreased glutathione peroxidase activity], in Liver (PMID 28479099)
- Methotrexate results in decreased glutathione peroxidase activity, in Liver (PMID 28479099, 33530773)
- Methotrexate results in decreased glutathione peroxidase activity, in Testis (PMID 31975554)
- Methotrexate results in decreased glutathione peroxidase activity, in Ovary (PMID 37866152)
- Methotrexate results in decreased glutathione peroxidase activity, in Kidney (PMID 33530773)
- pinostrobin inhibits the reaction [Methotrexate results in decreased glutathione peroxidase activity], in Ovary (PMID 37866152)
- Buspirone inhibits the reaction [Methotrexate results in decreased glutathione transferase activity], in Hippocampus (PMID 37341015)
- Methotrexate results in decreased glutathione transferase activity, in Intestines (PMID 34737150)
- Methotrexate results in decreased glutathione transferase activity, in Hippocampus (PMID 37341015)
- Perindopril inhibits the reaction [Methotrexate results in decreased glutathione transferase activity], in Intestines (PMID 34737150)
- Calcium affects the reaction [Methotrexate results in increased glycogen catabolic process], in Liver (PMID 7713362)
- Methotrexate results in increased glycogen catabolic process, in Liver (PMID 7713362)
- Naproxen inhibits the reaction [Methotrexate results in increased glycogen catabolic process], in Liver (PMID 7713362)
- chrysin inhibits the reaction [Methotrexate results in decreased homeostasis of number of cells within a tissue], in Dentate Gyrus, Neural Stem Cells (PMID 35779630)
- Methotrexate results in decreased homeostasis of number of cells within a tissue, in Dentate Gyrus, Neural Stem Cells (PMID 35779630)
- Buspirone inhibits the reaction [[Methotrexate results in increased inflammatory response] which results in increased abundance of Nitrites], in Hippocampus (PMID 37341015)
- Methotrexate inhibits the reaction [Freund's Adjuvant results in increased inflammatory response], in Knee Joint, Synovial Membrane (PMID 27613480)
- Methotrexate results in increased inflammatory response, in Kidney (PMID 29216766)
- Methotrexate results in increased inflammatory response, in Intestines (PMID 34737150)
- Methotrexate results in increased inflammatory response, in Hippocampus (PMID 37341015)
- [Methotrexate results in increased inflammatory response] which results in increased abundance of Nitrites, in Hippocampus (PMID 37341015)
- Perindopril inhibits the reaction [Methotrexate results in increased inflammatory response], in Intestines (PMID 34737150)
- 18alpha-glycyrrhetinic acid inhibits the reaction [Methotrexate results in increased lactate dehydrogenase activity], in Serum (PMID 28414158)
- Chlorogenic Acid inhibits the reaction [Methotrexate results in increased lactate dehydrogenase activity], in Serum (PMID 28479099)
- Methotrexate results in increased lactate dehydrogenase activity, in Serum (PMID 28414158, 28479099)
- Methotrexate results in increased L-alanine:2-oxoglutarate aminotransferase activity, in Serum (PMID 39988050)
- [Methotrexate results in increased L-alanine:2-oxoglutarate aminotransferase activity] which results in increased activity of GPT protein, in Serum (PMID 39988050)
- procyanidin B2 inhibits the reaction [[Methotrexate results in increased L-alanine:2-oxoglutarate aminotransferase activity] which results in increased activity of GPT protein], in Serum (PMID 39988050)
- Quercetin inhibits the reaction [[Methotrexate results in increased L-alanine:2-oxoglutarate aminotransferase activity] which results in increased activity of GPT protein], in Serum (PMID 39988050)
- 18alpha-glycyrrhetinic acid inhibits the reaction [Methotrexate results in increased L-aspartate:2-oxoglutarate aminotransferase activity], in Serum (PMID 28414158)
- 5,7,3',4'-tetramethylluteolin inhibits the reaction [Methotrexate results in increased L-aspartate:2-oxoglutarate aminotransferase activity], in Serum (PMID 33530773)
- Chlorogenic Acid inhibits the reaction [Methotrexate results in increased L-aspartate:2-oxoglutarate aminotransferase activity], in Serum (PMID 28479099)
- Methotrexate results in increased L-aspartate:2-oxoglutarate aminotransferase activity, in Serum (PMID 28414158, 28479099, 33530773)
- procyanidin B2 inhibits the reaction [Methotrexate results in increased L-aspartate:2-oxoglutarate aminotransferase activity], in Serum (PMID 39988050)
- Quercetin inhibits the reaction [Methotrexate results in increased L-aspartate:2-oxoglutarate aminotransferase activity], in Serum (PMID 39988050)
- 5,7,3',4'-tetramethylluteolin inhibits the reaction [Methotrexate results in increased leukocyte migration involved in inflammatory response], in Liver (PMID 33530773)
- 5,7,3',4'-tetramethylluteolin inhibits the reaction [Methotrexate results in increased leukocyte migration involved in inflammatory response], in Kidney (PMID 33530773)
- coenzyme Q10 inhibits the reaction [Methotrexate results in increased leukocyte migration involved in inflammatory response], in Ovary (PMID 33745333)
- coenzyme Q10 inhibits the reaction [Methotrexate results in increased leukocyte migration involved in inflammatory response], in Uterus (PMID 33745333)
- Methotrexate results in increased leukocyte migration involved in inflammatory response, in Liver (PMID 33530773, 36890697)
- Methotrexate results in increased leukocyte migration involved in inflammatory response, in Kidney (PMID 33530773, 37312617)
- Methotrexate results in increased leukocyte migration involved in inflammatory response, in Ovary (PMID 33745333, 37866152)
- Methotrexate results in increased leukocyte migration involved in inflammatory response, in Uterus (PMID 33745333)
